Organism: Dictyoglomus turgidum (strain DSM 6724 / Z-1310)

Sub-pathway: L-tryptophan from chorismate
Step 2 of 5: Anthranilate phosphoribosyltransferase, gene trpD (Dtur_0692), UniProt B8DZP4, EC 2.4.2.18
  N-(5-phospho-beta-D-ribosyl)anthranilate + diphosphate = 5-phospho-alpha-D-ribose 1-diphosphate + anthranilate [RHEA:11768]
  Cofactors: Mg(2+)
  Function: Catalyzes the transfer of the phosphoribosyl group of 5-phosphorylribose-1-pyrophosphate (PRPP) to anthranilate to yield N-(5'-phosphoribosyl)-anthranilate (PRA).
  Evidence for the pathway: by sequence model
Step 5 of 5: Tryptophan synthase alpha chain, gene trpA (Dtur_0696), UniProt B8DZP8, EC 4.2.1.20
  (1S,2R)-1-C-(indol-3-yl)glycerol 3-phosphate + L-serine = D-glyceraldehyde 3-phosphate + L-tryptophan + H2O [RHEA:10532]
  Evidence for the pathway: by sequence model

Pathway: L-tryptophan biosynthesis (amino-acid biosynthesis) in Dictyoglomus turgidum (strain DSM 6724 / Z-1310).
